C8y-C8y:C1a+*-*+N1a:C8x+C8y-C8x+C8y
KEGG reaction class RC03519 (atom-type changes at the reaction centre, the different atoms and the matched atoms)

Substrate-product pairs:
  FMN / 8-Amino-8-demethylriboflavin 5'-phosphate

Reactions:
  L-Glutamate + FMN + Oxygen + H2O + 3 Acceptor <=> 2-Oxoglutarate + 8-Amino-8-demethylriboflavin 5'-phosphate + CO2 + 3 Reduced acceptor (R11960)

Orthologs:
  8-demethyl-8-aminoriboflavin-5'-phosphate synthase [EC:2.6.1.114] (K22598)
